Organism: Escherichia coli (strain SMS-3-5 / SECEC)

Sub-pathway: S-adenosyl-L-methionine from L-methionine
Step 1 of 1: S-adenosylmethionine synthase, gene metK (EcSMS35_3084), UniProt B1LDF1, EC 2.5.1.6
  L-methionine + ATP + H2O = S-adenosyl-L-methionine + phosphate + diphosphate [RHEA:21080]
  Cofactors: Mg(2+), K(+)
  Location: Cytoplasm
  Function: Catalyzes the formation of S-adenosylmethionine (AdoMet) from methionine and ATP. The overall synthetic reaction is composed of two sequential steps, AdoMet formation and the subsequent tripolyphosphate hydrolysis which occurs prior to release of AdoMet from the enzyme.
  Evidence for the pathway: by sequence model

Pathway: S-adenosyl-L-methionine biosynthesis (amino-acid biosynthesis) in Escherichia coli (strain SMS-3-5 / SECEC).
